Pathway: thiamine diphosphate biosynthesis
Organism: Shigella boydii serotype 18 (strain CDC 3083-94 / BS512)

Class: Cofactor biosynthesis

Member: Phosphomethylpyrimidine synthase, gene thiC (SbBS512_E4485), UniProt B2TWI1, EC 4.1.99.17
  5-amino-1-(5-phospho-beta-D-ribosyl)imidazole + S-adenosyl-L-methionine = 4-amino-2-methyl-5-(phosphooxymethyl)pyrimidine + CO + 5'-deoxyadenosine + formate + L-methionine + 3 H(+) [RHEA:24840]
  Cofactors: [4Fe-4S] cluster
  Evidence for the pathway: by sequence model
Member: Thiazole synthase, gene thiG (SbBS512_E4481), UniProt B2TWH8, EC 2.8.1.10
  [ThiS sulfur-carrier protein]-C-terminal-Gly-aminoethanethioate + 2-iminoacetate + 1-deoxy-D-xylulose 5-phosphate = [ThiS sulfur-carrier protein]-C-terminal Gly-Gly + 2-[(2R,5Z)-2-carboxy-4-methylthiazol-5(2H)-ylidene]ethyl phosphate + 2 H2O + H(+) [RHEA:26297]
  Location: Cytoplasm
  Function: Catalyzes the rearrangement of 1-deoxy-D-xylulose 5-phosphate (DXP) to produce the thiazole phosphate moiety of thiamine. Sulfur is provided by the thiocarboxylate moiety of the carrier protein ThiS. In vitro, sulfur can be provided by H(2)S.
  Evidence for the pathway: by sequence model
Member: tRNA sulfurtransferase, gene thiI (SbBS512_E0345), UniProt B2U4M7, EC 2.8.1.4
  [ThiI sulfur-carrier protein]-S-sulfanyl-L-cysteine + a uridine in tRNA + 2 reduced [2Fe-2S]-[ferredoxin] + ATP + H(+) = [ThiI sulfur-carrier protein]-L-cysteine + a 4-thiouridine in tRNA + 2 oxidized [2Fe-2S]-[ferredoxin] + AMP + diphosphate [RHEA:24176]
  [ThiS sulfur-carrier protein]-C-terminal Gly-Gly-AMP + S-sulfanyl-L-cysteinyl-[cysteine desulfurase] + AH2 = [ThiS sulfur-carrier protein]-C-terminal-Gly-aminoethanethioate + L-cysteinyl-[cysteine desulfurase] + A + AMP + 2 H(+) [RHEA:43340]
  Location: Cytoplasm
  Evidence for the pathway: by sequence model

Sub-pathway: 4-methyl-5-(2-phosphoethyl)-thiazole from 5-(2-hydroxyethyl)-4-methylthiazole
Step 1 of 1: Hydroxyethylthiazole kinase, gene thiM (SbBS512_E1134), UniProt B2TY84, EC 2.7.1.50
  5-(2-hydroxyethyl)-4-methylthiazole + ATP = 4-methyl-5-(2-phosphooxyethyl)-thiazole + ADP + H(+) [RHEA:24212]
  Cofactors: Mg(2+)
  Evidence for the pathway: by sequence model

Sub-pathway: thiamine phosphate from 4-amino-2-methyl-5-diphosphomethylpyrimidine and 4-methyl-5-(2-phosphoethyl)-thiazole
Step 1 of 1: Thiamine-phosphate synthase, gene thiE (SbBS512_E4484), UniProt B2TWI0, EC 2.5.1.3
  2-[(2R,5Z)-2-carboxy-4-methylthiazol-5(2H)-ylidene]ethyl phosphate + 4-amino-2-methyl-5-(diphosphooxymethyl)pyrimidine + 2 H(+) = thiamine phosphate + CO2 + diphosphate [RHEA:47844]
  2-(2-carboxy-4-methylthiazol-5-yl)ethyl phosphate + 4-amino-2-methyl-5-(diphosphooxymethyl)pyrimidine + 2 H(+) = thiamine phosphate + CO2 + diphosphate [RHEA:47848]
  4-methyl-5-(2-phosphooxyethyl)-thiazole + 4-amino-2-methyl-5-(diphosphooxymethyl)pyrimidine + H(+) = thiamine phosphate + diphosphate [RHEA:22328]
  Cofactors: Mg(2+)
  Function: Condenses 4-methyl-5-(beta-hydroxyethyl)thiazole monophosphate (THZ-P) and 2-methyl-4-amino-5-hydroxymethyl pyrimidine pyrophosphate (HMP-PP) to form thiamine monophosphate (TMP).
  Evidence for the pathway: by sequence model
